benzyloxycarbonylleucyl-leucyl-leucine aldehyde (part 3 of 3)
Mus musculus, Comparative Toxicogenomics Database, MeSH C072553

- [arsenite co-treated with benzyloxycarbonylleucyl-leucyl-leucine aldehyde] results in increased expression of MYC protein modified form (PMID 24457827)
- arsenite inhibits the reaction [Cycloheximide inhibits the reaction [benzyloxycarbonylleucyl-leucyl-leucine aldehyde results in decreased degradation of and results in increased expression of MYC protein]] (PMID 24457827)
- benzyloxycarbonylleucyl-leucyl-leucine aldehyde results in decreased degradation of and results in increased expression of MYC protein (PMID 24457827)
- Cycloheximide inhibits the reaction [benzyloxycarbonylleucyl-leucyl-leucine aldehyde results in decreased degradation of and results in increased expression of MYC protein] (PMID 24457827)
- Cycloheximide inhibits the reaction [benzyloxycarbonylleucyl-leucyl-leucine aldehyde results in increased expression of MYC protein] (PMID 23593480)
- NFKB1 gene mutant form inhibits the reaction [arsenite inhibits the reaction [Cycloheximide inhibits the reaction [benzyloxycarbonylleucyl-leucyl-leucine aldehyde results in decreased degradation of and results in increased expression of MYC protein]]] (PMID 24457827)
- baicalin inhibits the reaction [[benzyloxycarbonylleucyl-leucyl-leucine aldehyde co-treated with 1-Methyl-4-phenylpyridinium co-treated with SNCA protein] results in increased ubiquitination of NFE2L2 protein] (PMID 38016618)
- baicalin promotes the reaction [[benzyloxycarbonylleucyl-leucyl-leucine aldehyde co-treated with 1-Methyl-4-phenylpyridinium co-treated with SNCA protein] results in increased expression of NFE2L2 protein] (PMID 38016618)
- [benzyloxycarbonylleucyl-leucyl-leucine aldehyde co-treated with 1-Methyl-4-phenylpyridinium co-treated with SNCA protein] results in increased expression of and results in increased ubiquitination of NFE2L2 protein (PMID 38016618)
- [benzyloxycarbonylleucyl-leucyl-leucine aldehyde co-treated with 2-tert-butylhydroquinone] results in increased expression of NFE2L2 protein (PMID 14510636)
- [benzyloxycarbonylleucyl-leucyl-leucine aldehyde co-treated with Cycloheximide] results in increased expression of NFE2L2 protein (PMID 14510636)
- benzyloxycarbonylleucyl-leucyl-leucine aldehyde inhibits the reaction [Cycloheximide inhibits the reaction [Particulate Matter analog results in increased expression of NFE2L2 protein]] (PMID 15322212)
- benzyloxycarbonylleucyl-leucyl-leucine aldehyde inhibits the reaction [Cycloheximide inhibits the reaction [Vehicle Emissions analog results in increased expression of NFE2L2 protein]] (PMID 15322212)
- benzyloxycarbonylleucyl-leucyl-leucine aldehyde promotes the reaction [2-tert-butylhydroquinone results in increased ubiquitination of NFE2L2 protein] (PMID 18512965)
- benzyloxycarbonylleucyl-leucyl-leucine aldehyde promotes the reaction [Cadmium Chloride affects the ubiquitination of NFE2L2 protein] (PMID 18512965)
- benzyloxycarbonylleucyl-leucyl-leucine aldehyde results in increased expression of and affects the localization of NFE2L2 protein (PMID 18512965)
- Exenatide inhibits the reaction [benzyloxycarbonylleucyl-leucyl-leucine aldehyde results in increased ubiquitination of NFE2L2 protein] (PMID 27939242)
- benzyloxycarbonylleucyl-leucyl-leucine aldehyde inhibits the reaction [Lipopolysaccharides results in increased localization of NFKB1 protein] (PMID 11543732)
- benzyloxycarbonylleucyl-leucyl-leucine aldehyde inhibits the reaction [Lipopolysaccharides results in decreased expression of NFKBIA protein] (PMID 12185005)
- benzyloxycarbonylleucyl-leucyl-leucine aldehyde inhibits the reaction [Lipopolysaccharides results in increased degradation of NFKBIA protein] (PMID 11543732, 25780039)
- benzyloxycarbonylleucyl-leucyl-leucine aldehyde inhibits the reaction [Zymosan results in increased degradation of NFKBIA protein] (PMID 12628480, 12721113)
- benzyloxycarbonylleucyl-leucyl-leucine aldehyde inhibits the reaction [Zymosan results in increased phosphorylation of NFKBIA protein] (PMID 12721113)
- benzyloxycarbonylleucyl-leucyl-leucine aldehyde inhibits the reaction [Lipopolysaccharides results in increased degradation of NFKBIB protein] (PMID 11543732)
- benzyloxycarbonylleucyl-leucyl-leucine aldehyde inhibits the reaction [Lipopolysaccharides results in decreased expression of NFKBIE protein] (PMID 12185005)
- benzyloxycarbonylleucyl-leucyl-leucine aldehyde inhibits the reaction [pirinixic acid inhibits the reaction [Lipopolysaccharides results in increased expression of NOS2 protein]] (PMID 17891158)
- benzyloxycarbonylleucyl-leucyl-leucine aldehyde inhibits the reaction [zinc protoporphyrin inhibits the reaction [Lipopolysaccharides results in increased expression of NOS2 protein]] (PMID 19376148)
- benzyloxycarbonylleucyl-leucyl-leucine aldehyde inhibits the reaction [zinc protoporphyrin inhibits the reaction [lipoteichoic acid results in increased expression of NOS2 protein]] (PMID 19376148)
- benzyloxycarbonylleucyl-leucyl-leucine aldehyde inhibits the reaction [zinc protoporphyrin inhibits the reaction [Peptidoglycan results in increased expression of NOS2 protein]] (PMID 19376148)
- benzyloxycarbonylleucyl-leucyl-leucine aldehyde inhibits the reaction [Zymosan results in increased expression of NOS2 protein] (PMID 12628480, 12721113)
- benzyloxycarbonylleucyl-leucyl-leucine aldehyde inhibits the reaction [Cycloheximide inhibits the reaction [Lead results in increased expression of NQO1 mRNA]] (PMID 16243960)
- benzyloxycarbonylleucyl-leucyl-leucine aldehyde inhibits the reaction [Cycloheximide inhibits the reaction [Mercury results in increased expression of NQO1 mRNA]] (PMID 16243960)
- benzyloxycarbonylleucyl-leucyl-leucine aldehyde inhibits the reaction [Cycloheximide inhibits the reaction [Tetrachlorodibenzodioxin results in increased expression of NQO1 mRNA]] (PMID 16243960)
- benzyloxycarbonylleucyl-leucyl-leucine aldehyde inhibits the reaction [Cycloheximide promotes the reaction [Copper results in decreased expression of NQO1 mRNA]] (PMID 16243960)
- benzyloxycarbonylleucyl-leucyl-leucine aldehyde promotes the reaction [Cadmium results in increased cleavage of PARP1 protein] (PMID 31521246)
- benzyloxycarbonylleucyl-leucyl-leucine aldehyde inhibits the reaction [Arsenic Trioxide results in decreased expression of PIN1 protein] (PMID 30093655)
- benzyloxycarbonylleucyl-leucyl-leucine aldehyde inhibits the reaction [Resveratrol results in decreased expression of PPARG protein] (PMID 18555852)
- benzyloxycarbonylleucyl-leucyl-leucine aldehyde inhibits the reaction [Rosiglitazone results in decreased expression of PPARG protein] (PMID 18555852)
- PRKCSH gene mutant form results in increased susceptibility to benzyloxycarbonylleucyl-leucyl-leucine aldehyde (PMID 21685914)
- benzyloxycarbonylleucyl-leucyl-leucine aldehyde inhibits the reaction [Cadmium Chloride results in increased degradation of and results in decreased expression of PTEN protein] (PMID 24449419)
- benzyloxycarbonylleucyl-leucyl-leucine aldehyde inhibits the reaction [Cadmium results in increased degradation of and results in decreased expression of PTEN protein] (PMID 24449419)
- benzyloxycarbonylleucyl-leucyl-leucine aldehyde inhibits the reaction [Zymosan results in increased expression of PTGS2 protein] (PMID 12628480, 12721113)
- benzyloxycarbonylleucyl-leucyl-leucine aldehyde inhibits the reaction [Lipopolysaccharides results in increased localization of RELA protein] (PMID 11543732)
- benzyloxycarbonylleucyl-leucyl-leucine aldehyde inhibits the reaction [Zymosan affects the localization of RELA protein] (PMID 12628480, 12721113)
- benzyloxycarbonylleucyl-leucyl-leucine aldehyde inhibits the reaction [Cycloheximide results in decreased expression of SESN2 protein] (PMID 25637945)
- Lipopolysaccharides inhibits the reaction [benzyloxycarbonylleucyl-leucyl-leucine aldehyde results in increased ubiquitination of SESN2 protein] (PMID 25637945)
- benzyloxycarbonylleucyl-leucyl-leucine aldehyde inhibits the reaction [tetrabromocinnamic acid results in increased degradation of SORT1 protein] (PMID 25805502)
- benzyloxycarbonylleucyl-leucyl-leucine aldehyde inhibits the reaction [Wortmannin results in increased degradation of SORT1 protein] (PMID 25805502)
- benzyloxycarbonylleucyl-leucyl-leucine aldehyde results in increased phosphorylation of and results in increased activity of SP1 protein (PMID 14529614)
- benzyloxycarbonylleucyl-leucyl-leucine aldehyde affects the reaction [SQSTM1 protein affects the susceptibility to methylmercuric chloride] (PMID 37258240)
- benzyloxycarbonylleucyl-leucyl-leucine aldehyde promotes the reaction [Cadmium results in increased ubiquitination of SQSTM1 protein] (PMID 31521246)
- [methylmercuric chloride co-treated with benzyloxycarbonylleucyl-leucyl-leucine aldehyde] results in increased expression of SQSTM1 protein (PMID 37258240)
- methylmercuric chloride promotes the reaction [benzyloxycarbonylleucyl-leucyl-leucine aldehyde results in increased expression of SQSTM1 mRNA] (PMID 37258240)
- benzyloxycarbonylleucyl-leucyl-leucine aldehyde promotes the reaction [Tetrachlorodibenzodioxin results in increased expression of TIPARP mRNA] (PMID 12147270)
- benzyloxycarbonylleucyl-leucyl-leucine aldehyde inhibits the reaction [lipopolysaccharide, E coli O55-B5 results in increased secretion of TNF protein] (PMID 28134560)
- benzyloxycarbonylleucyl-leucyl-leucine aldehyde inhibits the reaction [Lipopolysaccharides results in increased expression of TNF mRNA] (PMID 12185005)
- benzyloxycarbonylleucyl-leucyl-leucine aldehyde inhibits the reaction [Zymosan results in increased expression of TNF mRNA] (PMID 12628480)
- benzyloxycarbonylleucyl-leucyl-leucine aldehyde inhibits the reaction [Fenofibrate results in decreased expression of TYR protein] (PMID 23872139)
- benzyloxycarbonylleucyl-leucyl-leucine aldehyde inhibits the reaction [Topotecan results in increased degradation of XIAP protein] (PMID 19812371)

Effects on cell and tissue processes:
- benzyloxycarbonylleucyl-leucyl-leucine aldehyde results in increased apoptotic process, in Fibroblasts, Cell Line (PMID 23593480)
- benzyloxycarbonylleucyl-leucyl-leucine aldehyde results in increased apoptotic process, in Bone Marrow, Macrophages, Cells, Cultured (PMID 34418242)
- MAPK8 promotes the reaction [benzyloxycarbonylleucyl-leucyl-leucine aldehyde results in increased apoptotic process], in Fibroblasts, Cell Line (PMID 23593480)
- MAPK9 inhibits the reaction [benzyloxycarbonylleucyl-leucyl-leucine aldehyde results in increased apoptotic process], in Fibroblasts, Cell Line (PMID 23593480)
- benzyloxycarbonylleucyl-leucyl-leucine aldehyde affects ATP metabolic process, in Bone Marrow, Macrophages, Cells, Cultured, Intracellular Space (PMID 34418242)
- [benzyloxycarbonylleucyl-leucyl-leucine aldehyde affects ATP metabolic process] which results in decreased abundance of Adenosine Triphosphate, in Bone Marrow, Macrophages, Cells, Cultured, Intracellular Space (PMID 34418242)
- MitoTEMPO inhibits the reaction [[benzyloxycarbonylleucyl-leucyl-leucine aldehyde affects ATP metabolic process] which results in decreased abundance of Adenosine Triphosphate], in Bone Marrow, Macrophages, Cells, Cultured, Intracellular Space (PMID 34418242)
- benzyloxycarbonylleucyl-leucyl-leucine aldehyde inhibits the reaction [Acrylamide results in decreased axon extension], in Neurons, Cell Line (PMID 37353096)
- benzyloxycarbonylleucyl-leucyl-leucine aldehyde promotes the reaction [methylmercuric chloride results in decreased cell-abiotic substrate adhesion], in Embryo, Mammalian, Fibroblasts, Cell Line, Transformed (PMID 37258240)
- benzyloxycarbonylleucyl-leucyl-leucine aldehyde results in decreased cell-abiotic substrate adhesion, in Embryo, Mammalian, Fibroblasts, Cell Line, Transformed (PMID 37258240)
- methylmercuric chloride promotes the reaction [benzyloxycarbonylleucyl-leucyl-leucine aldehyde results in decreased cell-abiotic substrate adhesion], in Embryo, Mammalian, Fibroblasts, Cell Line, Transformed (PMID 37258240)
- benzyloxycarbonylleucyl-leucyl-leucine aldehyde promotes the reaction [methylmercuric chloride results in increased cell aggregation], in Embryo, Mammalian, Fibroblasts, Cell Line, Transformed (PMID 37258240)
- benzyloxycarbonylleucyl-leucyl-leucine aldehyde results in increased cell aggregation, in Embryo, Mammalian, Fibroblasts, Cell Line, Transformed (PMID 37258240)
- methylmercuric chloride promotes the reaction [benzyloxycarbonylleucyl-leucyl-leucine aldehyde results in increased cell aggregation], in Embryo, Mammalian, Fibroblasts, Cell Line, Transformed (PMID 37258240)
- benzyloxycarbonylleucyl-leucyl-leucine aldehyde results in increased cell death, in Embryo, Mammalian, Cerebral Cortex, Neurons, Cells, Cultured (PMID 28359145)
- [benzyloxycarbonylleucyl-leucyl-leucine aldehyde results in increased lactate dehydrogenase activity] which results in increased cell death, in Bone Marrow, Macrophages, Cells, Cultured, Extracellular Fluid (PMID 34418242)
- PTPN1 protein affects the reaction [benzyloxycarbonylleucyl-leucyl-leucine aldehyde results in increased cell death], in Embryo, Mammalian, Cerebral Cortex, Neurons, Cells, Cultured (PMID 28359145)
- benzyloxycarbonylleucyl-leucyl-leucine aldehyde results in increased cell differentiation, in Brain, Neurons, Cell Line, Tumor (PMID 16880202)
- benzyloxycarbonylleucyl-leucyl-leucine aldehyde inhibits the reaction [[Acrylamide affects cellular calcium ion homeostasis] which results in increased abundance of Calcium], in Neurons, Cell Line, Intracellular Space (PMID 37353096)
- benzyloxycarbonylleucyl-leucyl-leucine aldehyde results in decreased cellular metabolic process, in RAW 264.7 Cells (PMID 28134560)
- benzyloxycarbonylleucyl-leucyl-leucine aldehyde results in decreased cellular metabolic process, in Bone Marrow, Macrophages, Cells, Cultured (PMID 34418242)
- MitoTEMPO inhibits the reaction [benzyloxycarbonylleucyl-leucyl-leucine aldehyde results in decreased cellular metabolic process], in Bone Marrow, Macrophages, Cells, Cultured (PMID 34418242)
- benzyloxycarbonylleucyl-leucyl-leucine aldehyde affects cellular response to mercury ion, in Embryo, Mammalian, Fibroblasts, Cell Line, Transformed (PMID 37258240)
- [benzyloxycarbonylleucyl-leucyl-leucine aldehyde affects cellular response to mercury ion] which results in decreased abundance of Mercury, in Embryo, Mammalian, Fibroblasts, Cell Line, Transformed, Intracellular Space (PMID 37258240)
- benzyloxycarbonylleucyl-leucyl-leucine aldehyde inhibits the reaction [[Benzo(a)pyrene results in increased positive regulation of protein catabolic process] which results in decreased chaperone-mediated protein complex assembly], in Myoblasts, Cell Line (PMID 35427736)
- benzyloxycarbonylleucyl-leucyl-leucine aldehyde inhibits the reaction [[[Benzo(a)pyrene results in increased positive regulation of protein catabolic process] which results in decreased chaperone-mediated protein complex assembly] which results in increased negative regulation of p38MAPK cascade], in Myoblasts, Cell Line (PMID 35427736)
- benzyloxycarbonylleucyl-leucyl-leucine aldehyde affects glutathione metabolic process, in Bone Marrow, Macrophages, Cells, Cultured, Intracellular Space (PMID 34418242)
- [benzyloxycarbonylleucyl-leucyl-leucine aldehyde affects glutathione metabolic process] which results in decreased abundance of Glutathione, in Bone Marrow, Macrophages, Cells, Cultured, Intracellular Space (PMID 34418242)
- benzyloxycarbonylleucyl-leucyl-leucine aldehyde results in increased lactate dehydrogenase activity, in Bone Marrow, Macrophages, Cells, Cultured, Extracellular Fluid (PMID 34418242)
- benzyloxycarbonylleucyl-leucyl-leucine aldehyde results in increased lactate dehydrogenase activity, in THP-1 Cells, Extracellular Fluid (PMID 34418242)
- MitoTEMPO inhibits the reaction [benzyloxycarbonylleucyl-leucyl-leucine aldehyde results in increased lactate dehydrogenase activity], in Bone Marrow, Macrophages, Cells, Cultured, Extracellular Fluid (PMID 34418242)
- [benzyloxycarbonylleucyl-leucyl-leucine aldehyde results in increased susceptibility to decamethrin] which results in increased negative regulation of cell population proliferation, in Neural Crest, Cell Line, Tumor (PMID 34520793)
- [decamethrin results in increased susceptibility to benzyloxycarbonylleucyl-leucyl-leucine aldehyde] which results in increased negative regulation of cell population proliferation, in Neural Crest, Cell Line, Tumor (PMID 34520793)
- benzyloxycarbonylleucyl-leucyl-leucine aldehyde inhibits the reaction [Resveratrol affects negative regulation of glucose import], in Lung, Cell Line, Tumor (PMID 24221993)
- benzyloxycarbonylleucyl-leucyl-leucine aldehyde results in increased negative regulation of proteasomal protein catabolic process, in RAW 264.7 Cells (PMID 25780039)
- benzyloxycarbonylleucyl-leucyl-leucine aldehyde results in increased negative regulation of proteasomal ubiquitin-dependent protein catabolic process, in Muscle Fibers, Skeletal, Cell Line (PMID 32738330)
- [benzyloxycarbonylleucyl-leucyl-leucine aldehyde results in increased negative regulation of proteasomal ubiquitin-dependent protein catabolic process] which results in increased susceptibility to Cisplatin, in Muscle Fibers, Skeletal, Cell Line (PMID 32738330)
- benzyloxycarbonylleucyl-leucyl-leucine aldehyde results in decreased positive regulation of proteasomal protein catabolic process, in Cell-Free System (PMID 26961980)
- benzyloxycarbonylleucyl-leucyl-leucine aldehyde inhibits the reaction [Benzo(a)pyrene results in increased positive regulation of protein catabolic process], in Myoblasts, Cell Line (PMID 35427736)
- benzyloxycarbonylleucyl-leucyl-leucine aldehyde results in increased positive regulation of protein localization to nucleus, in NIH 3T3 Cells (PMID 30186748)
- [benzyloxycarbonylleucyl-leucyl-leucine aldehyde results in increased positive regulation of protein localization to nucleus] which affects the localization of NFE2L2 protein, in NIH 3T3 Cells (PMID 30186748)
- benzyloxycarbonylleucyl-leucyl-leucine aldehyde results in increased protein K63-linked ubiquitination, in Spermatocytes, Cell Line (PMID 38960301)
- [benzyloxycarbonylleucyl-leucyl-leucine aldehyde results in increased protein K63-linked ubiquitination] which results in increased ubiquitination of GPX4 protein, in Spermatocytes, Cell Line (PMID 38960301)
- triptolide promotes the reaction [[benzyloxycarbonylleucyl-leucyl-leucine aldehyde results in increased protein K63-linked ubiquitination] which results in increased ubiquitination of GPX4 protein], in Spermatocytes, Cell Line (PMID 38960301)
- [benzyloxycarbonylleucyl-leucyl-leucine aldehyde co-treated with benzyloxycarbonylleucyl-leucyl-leucine aldehyde] results in increased protein ubiquitination, in Embryo, Mammalian, Fibroblasts, Cell Line, Transformed (PMID 37258240)
- benzyloxycarbonylleucyl-leucyl-leucine aldehyde promotes the reaction [Cadmium results in increased protein ubiquitination], in RAW 264.7 Cells (PMID 31521246)
- benzyloxycarbonylleucyl-leucyl-leucine aldehyde results in increased protein ubiquitination, in Kidney Tubules, Collecting, Cell Line, Transformed (PMID 21734099)
- benzyloxycarbonylleucyl-leucyl-leucine aldehyde results in increased protein ubiquitination, in Embryo, Mammalian, Fibroblasts, Cell Line, Transformed (PMID 37258240)
- benzyloxycarbonylleucyl-leucyl-leucine aldehyde inhibits the reaction [Hydrogen Peroxide results in increased proteolysis], in Embryo, Mammalian, Fibroblasts (PMID 22308036)
- benzyloxycarbonylleucyl-leucyl-leucine aldehyde inhibits the reaction [Paraquat results in increased proteolysis], in Embryo, Mammalian, Fibroblasts (PMID 22308036)
- benzyloxycarbonylleucyl-leucyl-leucine aldehyde inhibits the reaction [Peroxynitrous Acid results in increased proteolysis], in Embryo, Mammalian, Fibroblasts (PMID 22308036)
- benzyloxycarbonylleucyl-leucyl-leucine aldehyde inhibits the reaction [Vitamin K 3 results in increased proteolysis], in Embryo, Mammalian, Fibroblasts (PMID 22308036)
- benzyloxycarbonylleucyl-leucyl-leucine aldehyde results in decreased proteolysis, in Embryo, Mammalian, Fibroblasts (PMID 22308036)
- benzyloxycarbonylleucyl-leucyl-leucine aldehyde affects reactive oxygen species metabolic process, in RAW 264.7 Cells, Intracellular Space (PMID 34418242)
- benzyloxycarbonylleucyl-leucyl-leucine aldehyde affects reactive oxygen species metabolic process, in THP-1 Cells, Mitochondria (PMID 34418242)
- benzyloxycarbonylleucyl-leucyl-leucine aldehyde affects reactive oxygen species metabolic process, in RAW 264.7 Cells, Mitochondria (PMID 34418242)
- [benzyloxycarbonylleucyl-leucyl-leucine aldehyde affects reactive oxygen species metabolic process] which results in increased abundance of Reactive Oxygen Species, in RAW 264.7 Cells, Intracellular Space (PMID 34418242)
- [benzyloxycarbonylleucyl-leucyl-leucine aldehyde affects reactive oxygen species metabolic process] which results in increased abundance of Reactive Oxygen Species, in THP-1 Cells, Mitochondria (PMID 34418242)
- [benzyloxycarbonylleucyl-leucyl-leucine aldehyde affects reactive oxygen species metabolic process] which results in increased abundance of Reactive Oxygen Species, in RAW 264.7 Cells, Mitochondria (PMID 34418242)
- benzyloxycarbonylleucyl-leucyl-leucine aldehyde affects regulation of mitochondrial membrane potential, in THP-1 Cells, Mitochondria (PMID 34418242)
- benzyloxycarbonylleucyl-leucyl-leucine aldehyde affects regulation of mitochondrial membrane potential, in RAW 264.7 Cells, Mitochondria (PMID 34418242)
